Pragmatic Approach to Adverse Outcome Pathway Development and Evaluation
A Pragmatic Approach to Adverse Outcome Pathway Development and Evaluation. Terje Svingen, et al. Toxicol Sci. 2021 Dec;184(2):183-190. PMC8633887, F1

Approach to develop, endorse and reuse smaller AOP units for the AOP-KB. A, As much as KEs are the modular building blocks of the AOP universe, KERs represent the causal knowledge of biological events, and are thus the most critical components of any AOP or AOP network. The smallest unit that is of any real value for regulatory purposes is 2 KEs connected by one KER (i), the second smallest is 3 KEs linked by 2 KERs (ii), with ever-increasing complexity as more KEs and KERs are added in a linear or branched manner (iii). B, With fully developed, peer reviewed and endorsed units that themselves are smaller than an AOP, the development of new AOPs will be fast-tracked by way of adopting and reusing these units when developing new AOPs. As exemplified, a small network of well-established biological pathways (left box) could form the basis for numerous new AOPs (right box; here exemplified by actual AOP-wiki entries pertaining to perturbed androgen signaling). Abbreviations: AOP, adverse outcome pathway; KB, knowledge base; KE, key event; KER, key event relationship.
